Magnesium
Rattus norvegicus, Comparative Toxicogenomics Database, MeSH D008274

Magnesium deficiency results in decreased phosphorylation of protein:
- Akt1, Mtor, Rb1 (PMID 30542433)

Magnesium deficiency results in decreased expression of protein:
- Ccnd1, Ccne1 (PMID 30542433)

Magnesium affects the activity of protein:
- Aldh2 (PMID 21276780)

Magnesium results in increased expression of mRNA:
- Casr (PMID 11563847)

Magnesium results in increased expression of protein:
- Casr (PMID 11563847)

Interactions in context:
- 1,1-dimethylbutyl-1-deoxy-Delta(9)-THC inhibits the reaction [Magnesium deficiency results in decreased phosphorylation of AKT1 protein] (PMID 30542433)
- iodopravadoline inhibits the reaction [1,1-dimethylbutyl-1-deoxy-Delta(9)-THC inhibits the reaction [Magnesium deficiency results in decreased phosphorylation of AKT1 protein]] (PMID 30542433)
- Wortmannin inhibits the reaction [1,1-dimethylbutyl-1-deoxy-Delta(9)-THC inhibits the reaction [Magnesium deficiency results in decreased phosphorylation of AKT1 protein]] (PMID 30542433)
- Magnesium inhibits the reaction [ALDH1A1 protein affects the oxidation of 9-cis-retinal] (PMID 17167544)
- Magnesium inhibits the reaction [ALDH1A1 protein affects the oxidation of Retinaldehyde] (PMID 17167544)
- Magnesium affects the reaction [NAD binds to ALDH2 protein] (PMID 21276780)
- arsenite affects the reaction [[Magnesium co-treated with Adenosine Triphosphate] affects the activity of ANXA1 protein] (PMID 20655937)
- Cadmium affects the reaction [[Magnesium co-treated with Adenosine Triphosphate] affects the activity of ANXA1 protein] (PMID 20655937)
- chromium hexavalent ion affects the reaction [[Magnesium co-treated with Adenosine Triphosphate] affects the activity of ANXA1 protein] (PMID 20655937)
- Lead affects the reaction [[Magnesium co-treated with Adenosine Triphosphate] affects the activity of ANXA1 protein] (PMID 20655937)
- [Magnesium co-treated with Adenosine Triphosphate] affects the activity of ANXA1 protein (PMID 20655937)
- [1,1-dimethylbutyl-1-deoxy-Delta(9)-THC co-treated with Magnesium deficiency] results in increased expression of BCL2 protein (PMID 30542433)
- iodopravadoline inhibits the reaction [[1,1-dimethylbutyl-1-deoxy-Delta(9)-THC co-treated with Magnesium deficiency] results in increased expression of BCL2 protein] (PMID 30542433)
- Wortmannin inhibits the reaction [[1,1-dimethylbutyl-1-deoxy-Delta(9)-THC co-treated with Magnesium deficiency] results in increased expression of BCL2 protein] (PMID 30542433)
- [Vitamin D co-treated with Magnesium] inhibits the reaction [Cadmium results in decreased expression of BMP4 protein] (PMID 38759447)
- Magnesium binds to and results in increased activity of CASR protein (PMID 10231437)
- [Magnesium binds to and results in increased activity of CASR protein] which results in increased abundance of Calcium (PMID 10231437)
- [Magnesium binds to and results in increased activity of CASR protein] which results in increased abundance of Inositol Phosphates (PMID 10231437)
- 1,1-dimethylbutyl-1-deoxy-Delta(9)-THC inhibits the reaction [Magnesium deficiency results in decreased expression of CCND1 protein] (PMID 30542433)
- iodopravadoline inhibits the reaction [1,1-dimethylbutyl-1-deoxy-Delta(9)-THC inhibits the reaction [Magnesium deficiency results in decreased expression of CCND1 protein]] (PMID 30542433)
- Wortmannin inhibits the reaction [1,1-dimethylbutyl-1-deoxy-Delta(9)-THC inhibits the reaction [Magnesium deficiency results in decreased expression of CCND1 protein]] (PMID 30542433)
- 1,1-dimethylbutyl-1-deoxy-Delta(9)-THC inhibits the reaction [Magnesium deficiency results in decreased expression of CCNE1 protein] (PMID 30542433)
- iodopravadoline inhibits the reaction [1,1-dimethylbutyl-1-deoxy-Delta(9)-THC inhibits the reaction [Magnesium deficiency results in decreased expression of CCNE1 protein]] (PMID 30542433)
- [Magnesium co-treated with Selenium co-treated with Dietary Fats] results in increased expression of CYP7A1 mRNA (PMID 30031400)
- Magnesium inhibits the reaction [Cadmium results in increased expression of GOT1 protein] (PMID 38759447)
- [Vitamin D co-treated with Magnesium] inhibits the reaction [Cadmium results in increased expression of GOT1 protein] (PMID 38759447)
- [[gluconic acid results in increased abundance of Magnesium] co-treated with [Sodium Selenite results in increased abundance of Selenium]] inhibits the reaction [Dietary Fats results in increased expression of GPT protein] (PMID 30031400)
- Magnesium inhibits the reaction [Cadmium results in increased expression of GPT protein] (PMID 38759447)
- [Vitamin D co-treated with Magnesium] inhibits the reaction [Cadmium results in increased expression of GPT protein] (PMID 38759447)
- Magnesium inhibits the reaction [ifenprodil binds to and results in decreased activity of GRIN2B protein] (PMID 9729614)
- [[gluconic acid results in increased abundance of Magnesium] co-treated with [Sodium Selenite results in increased abundance of Selenium]] inhibits the reaction [Dietary Fats results in increased expression of HMGCR mRNA] (PMID 30031400)
- Magnesium affects the reaction [Serotonin inhibits the reaction [N-(2-(4-(2-methoxyphenyl)-1-piperazinyl)ethyl)-N-(2-pyridinyl)cyclohexanecarboxamide binds to HTR1A protein]] (PMID 21126535)
- Magnesium deficiency promotes the reaction [Lipopolysaccharides results in increased expression of IL1B protein] (PMID 13679239)
- [[gluconic acid results in increased abundance of Magnesium] co-treated with [Sodium Selenite results in increased abundance of Selenium]] inhibits the reaction [Dietary Fats results in decreased expression of LCAT mRNA] (PMID 30031400)
- 1,1-dimethylbutyl-1-deoxy-Delta(9)-THC inhibits the reaction [Magnesium deficiency results in decreased phosphorylation of MTOR protein] (PMID 30542433)
- iodopravadoline inhibits the reaction [1,1-dimethylbutyl-1-deoxy-Delta(9)-THC inhibits the reaction [Magnesium deficiency results in decreased phosphorylation of MTOR protein]] (PMID 30542433)
- Magnesium deficiency promotes the reaction [Lipopolysaccharides results in increased expression of NOS2 mRNA] (PMID 15466955)
- [[gluconic acid results in increased abundance of Magnesium] co-treated with [Sodium Selenite results in increased abundance of Selenium]] affects the reaction [Dietary Fats results in increased expression of NR1H3 mRNA] (PMID 30031400)
- Magnesium promotes the reaction [Enkephalin, Ala(2)-MePhe(4)-Gly(5)- binds to OPRD1 protein] (PMID 2162496)
- Zinc inhibits the reaction [Magnesium promotes the reaction [Enkephalin, Ala(2)-MePhe(4)-Gly(5)- binds to OPRD1 protein]] (PMID 2162496)
- Magnesium promotes the reaction [Enkephalin, Ala(2)-MePhe(4)-Gly(5)- binds to OPRK1 protein] (PMID 2162496)
- Magnesium promotes the reaction [Enkephalin, Ala(2)-MePhe(4)-Gly(5)- binds to OPRM1 protein] (PMID 2162496)
- Zinc inhibits the reaction [Magnesium promotes the reaction [Enkephalin, Ala(2)-MePhe(4)-Gly(5)- binds to OPRM1 protein]] (PMID 2162496)
- Phentolamine inhibits the reaction [POMC results in increased uptake of Magnesium] (PMID 191614)
- POMC modified form results in decreased uptake of Magnesium (PMID 191614)
- POMC results in increased uptake of Magnesium (PMID 191614)
- 1,1-dimethylbutyl-1-deoxy-Delta(9)-THC inhibits the reaction [Magnesium deficiency results in decreased phosphorylation of RB1 protein] (PMID 30542433)
- iodopravadoline inhibits the reaction [1,1-dimethylbutyl-1-deoxy-Delta(9)-THC inhibits the reaction [Magnesium deficiency results in decreased phosphorylation of RB1 protein]] (PMID 30542433)
- Wortmannin inhibits the reaction [1,1-dimethylbutyl-1-deoxy-Delta(9)-THC inhibits the reaction [Magnesium deficiency results in decreased phosphorylation of RB1 protein]] (PMID 30542433)
- [[gluconic acid results in increased abundance of Magnesium] co-treated with [Sodium Selenite results in increased abundance of Selenium]] inhibits the reaction [Dietary Fats results in increased expression of SREBF1 mRNA] (PMID 30031400)
- [Magnesium co-treated with Vitamin D] inhibits the reaction [Cadmium results in increased expression of TNF protein] (PMID 38759447)
- Magnesium deficiency promotes the reaction [Lipopolysaccharides results in increased expression of TNF protein] (PMID 13679239)
- Magnesium deficiency promotes the reaction [Lipopolysaccharides results in increased expression of TNFRSF1A mRNA] (PMID 13679239)
- [Magnesium co-treated with Vitamin D] inhibits the reaction [Cadmium results in increased expression of TP53 mRNA] (PMID 38759447)
- Magnesium inhibits the reaction [Cadmium results in increased expression of TP53 mRNA] (PMID 38759447)
- Oxygen deficiency promotes the reaction [TRPM7 protein affects the transport of Magnesium] (PMID 21487014)
- TRPM7 protein affects the abundance of Magnesium (PMID 21487014)
- TRPM7 protein affects the transport of Magnesium (PMID 21487014)
- [Vitamin D co-treated with Magnesium] inhibits the reaction [Cadmium results in decreased expression of VEGFA protein] (PMID 38759447)

Effects on cell and tissue processes:
- [Calcium co-treated with Magnesium] results in increased apoptotic DNA fragmentation, in Liver, Cell Nucleus (PMID 1649056)
- Spermidine inhibits the reaction [[Magnesium co-treated with Calcium] results in increased apoptotic DNA fragmentation], in Liver, Cell Nucleus (PMID 1649056)
- Spermine inhibits the reaction [[Magnesium co-treated with Calcium] results in increased apoptotic DNA fragmentation], in Liver, Cell Nucleus (PMID 1649056)
- Cyclic GMP inhibits the reaction [Magnesium deficiency results in decreased cell chemotaxis], in Cell Line, Tumor (PMID 6299536)
- Magnesium deficiency results in decreased cell chemotaxis, in Cell Line, Tumor (PMID 6299536)
- 3-(2-carboxypiperazin-4-yl)propyl-1-phosphonic acid inhibits the reaction [[Histamine co-treated with Magnesium deficiency] results in increased cell death], in Hippocampus, Neurons, Cells, Cultured (PMID 11145977)
- Dizocilpine Maleate inhibits the reaction [[Histamine co-treated with Magnesium deficiency] results in increased cell death], in Hippocampus, Neurons, Cells, Cultured (PMID 11145977)
- [Histamine co-treated with Magnesium deficiency] results in increased cell death, in Hippocampus, Neurons, Cells, Cultured (PMID 11145977)
- Magnesium inhibits the reaction [Levodopa results in increased cell death], in Corpus Striatum, Neurons, Cells, Cultured (PMID 9383020)
- Tetrodotoxin inhibits the reaction [[Histamine co-treated with Magnesium deficiency] results in increased cell death], in Hippocampus, Neurons, Cells, Cultured (PMID 11145977)
- 1-pentyl-3-(1-naphthoyl)indole inhibits the reaction [Magnesium affects cellular calcium ion homeostasis], in Hippocampus, Neurons, Cells, Cultured (PMID 27262380)
- [(3R)-((2,3-dihydro-5-methyl-3-((4-morpholinyl)methyl)pyrrolo-(1,2,3-de)-1,4-benzoxazin-6-yl)(1-naphthalenyl))methanone co-treated with Bicuculline] inhibits the reaction [Magnesium affects cellular calcium ion homeostasis], in Hippocampus, Neurons, Cells, Cultured (PMID 27262380)
- (3R)-((2,3-dihydro-5-methyl-3-((4-morpholinyl)methyl)pyrrolo-(1,2,3-de)-1,4-benzoxazin-6-yl)(1-naphthalenyl))methanone inhibits the reaction [Theophylline promotes the reaction [Magnesium affects cellular calcium ion homeostasis]], in Hippocampus, Neurons, Cells, Cultured (PMID 27262380)
- Baclofen inhibits the reaction [Magnesium affects cellular calcium ion homeostasis], in Hippocampus, Neurons, Cells, Cultured (PMID 27262380)
- Magnesium affects cellular calcium ion homeostasis, in Hippocampus, Neurons, Cells, Cultured (PMID 27262380)
- N-Methylaspartate promotes the reaction [Magnesium affects cellular calcium ion homeostasis], in Hippocampus, Neurons, Cells, Cultured (PMID 27262380)
- Rimonabant affects the reaction [1-pentyl-3-(1-naphthoyl)indole inhibits the reaction [Magnesium affects cellular calcium ion homeostasis]], in Hippocampus, Neurons, Cells, Cultured (PMID 27262380)
- Rimonabant inhibits the reaction [Magnesium affects cellular calcium ion homeostasis], in Hippocampus, Neurons, Cells, Cultured (PMID 27262380)
- Tetrodotoxin inhibits the reaction [Magnesium affects cellular calcium ion homeostasis], in Hippocampus, Neurons, Cells, Cultured (PMID 27262380)
- Theophylline promotes the reaction [Magnesium affects cellular calcium ion homeostasis], in Hippocampus, Neurons, Cells, Cultured (PMID 27262380)
- Magnesium results in increased cellular response to lead ion, in Brain, Endoplasmic Reticulum (PMID 29170096)
- [[gluconic acid results in increased abundance of Magnesium] co-treated with [Sodium Selenite results in increased abundance of Selenium]] inhibits the reaction [Dietary Fats results in increased cholesterol biosynthetic process], in Serum (PMID 30031400)
- [[gluconic acid results in increased abundance of Magnesium] co-treated with [Sodium Selenite results in increased abundance of Selenium]] inhibits the reaction [Dietary Fats results in increased cholesterol biosynthetic process], in Liver (PMID 30031400)
- Magnesium results in decreased excitatory postsynaptic potential, in Nucleus Accumbens, Neurons (PMID 10516325)
- Morphine inhibits the reaction [Magnesium results in decreased excitatory postsynaptic potential], in Nucleus Accumbens, Neurons (PMID 10516325)
- [Magnesium co-treated with Vitamin D] inhibits the reaction [Cadmium results in increased inflammatory response], in Lung (PMID 38759447)
- [[gluconic acid results in increased abundance of Magnesium] co-treated with [Sodium Selenite results in increased abundance of Selenium]] inhibits the reaction [Dietary Fats results in increased lipid catabolic process], in Serum (PMID 30031400)
- [[gluconic acid results in increased abundance of Magnesium] co-treated with [Sodium Selenite results in increased abundance of Selenium]] inhibits the reaction [Dietary Fats results in increased lipid droplet formation], in Liver (PMID 30031400)
- Atropine inhibits the reaction [[Dichlorvos affects magnesium ion homeostasis] which results in decreased abundance of Magnesium], in Liver (PMID 39733793)
- [Dichlorvos affects magnesium ion homeostasis] which results in decreased abundance of Magnesium, in Liver (PMID 39733793)
- Hesperidin inhibits the reaction [[Dichlorvos affects magnesium ion homeostasis] which results in decreased abundance of Magnesium], in Liver (PMID 39733793)
- [Magnesium co-treated with Cadmium] affects maternal process involved in female pregnancy (PMID 38759447)
- 1,1-dimethylbutyl-1-deoxy-Delta(9)-THC inhibits the reaction [[Magnesium deficiency affects mitotic cell cycle process] which results in decreased mitotic S phase], in Brain, Astrocytes, Cell Line (PMID 30542433)
- 1,1-dimethylbutyl-1-deoxy-Delta(9)-THC inhibits the reaction [[Magnesium deficiency affects mitotic cell cycle process] which results in increased mitotic G1 phase], in Brain, Astrocytes, Cell Line (PMID 30542433)
- iodopravadoline inhibits the reaction [1,1-dimethylbutyl-1-deoxy-Delta(9)-THC inhibits the reaction [[Magnesium deficiency affects mitotic cell cycle process] which results in decreased mitotic S phase]], in Brain, Astrocytes, Cell Line (PMID 30542433)
- iodopravadoline inhibits the reaction [1,1-dimethylbutyl-1-deoxy-Delta(9)-THC inhibits the reaction [[Magnesium deficiency affects mitotic cell cycle process] which results in increased mitotic G1 phase]], in Brain, Astrocytes, Cell Line (PMID 30542433)
- Magnesium deficiency affects mitotic cell cycle process, in Brain, Astrocytes, Cell Line (PMID 30542433)
- [Magnesium deficiency affects mitotic cell cycle process] which results in decreased mitotic S phase, in Brain, Astrocytes, Cell Line (PMID 30542433)
- [Magnesium deficiency affects mitotic cell cycle process] which results in increased mitotic G1 phase, in Brain, Astrocytes, Cell Line (PMID 30542433)
- Magnesium deficiency promotes the reaction [[3'-O-(4-benzoyl)benzoyladenosine 5'-triphosphate binds to and results in increased activity of P2RX7 protein] which results in increased monoatomic ion transport], in Retinal Ganglion Cells, Cells, Cultured (PMID 15914640)
- [Adenosine Triphosphate co-treated with Magnesium] promotes the reaction [EGF protein results in increased positive regulation of protein kinase activity], in Liver, Cell Membrane (PMID 3527812)
- [Adenosine Triphosphate co-treated with Magnesium] promotes the reaction [INS protein results in increased positive regulation of protein kinase activity], in Liver, Cell Membrane (PMID 3527812)
- Magnesium inhibits the reaction [Calcium promotes the reaction [Ryanodine results in increased protein binding]], in Brain, Endoplasmic Reticulum (PMID 29170096)
- Magnesium inhibits the reaction [[Calcium promotes the reaction [Ryanodine results in increased protein binding]] which affects regulation of ryanodine-sensitive calcium-release channel activity], in Brain, Endoplasmic Reticulum (PMID 29170096)
- Magnesium promotes the reaction [Lead inhibits the reaction [[Calcium co-treated with Ryanodine] results in increased protein binding]], in Brain, Endoplasmic Reticulum (PMID 29170096)
- Magnesium promotes the reaction [[Lead inhibits the reaction [[Calcium co-treated with Ryanodine] results in increased protein binding]] which affects regulation of ryanodine-sensitive calcium-release channel activity], in Brain, Endoplasmic Reticulum (PMID 29170096)
- [Magnesium co-treated with Vitamin D] inhibits the reaction [Cadmium results in increased secretion by tissue], in Lung, Mucous Membrane (PMID 38759447)
- [[gluconic acid results in increased abundance of Magnesium] co-treated with [Sodium Selenite results in increased abundance of Selenium]] inhibits the reaction [Dietary Fats results in increased triglyceride biosynthetic process], in Serum (PMID 30031400)
